Organism: Syntrophus aciditrophicus (strain SB)

Sub-pathway: deamido-NAD(+) from nicotinate D-ribonucleotide
Step 1 of 1: Probable nicotinate-nucleotide adenylyltransferase, gene nadD (SYNAS_17690), UniProt Q2LU86, EC 2.7.7.18
  nicotinate beta-D-ribonucleotide + ATP + H(+) = deamido-NAD(+) + diphosphate [RHEA:22860]
  Function: Catalyzes the reversible adenylation of nicotinate mononucleotide (NaMN) to nicotinic acid adenine dinucleotide (NaAD).
  Evidence for the pathway: by sequence model

Pathway: NAD(+) biosynthesis (cofactor biosynthesis) in Syntrophus aciditrophicus (strain SB).
